RYR2 (ryanodine receptor 2 (cardiac))
Signalling relations curated in SPIKE. Organism: Homo sapiens.

- Upstream: Ca_2+ activates (+) RYR2 [Pacher 2001, PMID 11483514]
- Interacts with: CFTR (Y2H) [PMID 17145710]; SMAD5 (Y2H) [PMID 15231748]